Organism: Homo sapiens

Receptors in cell-cell communication lists:
- MTNR1A (Melatonin receptor type 1A): listed by Cellinker (via LIANA)
- MTNR1B (Melatonin receptor type 1B): listed by Cellinker (via LIANA)

Ligand: IRS4
Protein name: Insulin receptor substrate 4